One subsystem of Nogales2020 - Genome-scale metabolic network of Pseudomonas putida (iJN1462) (BioModels BIOMD0000001093), a genome-scale metabolic model of Pseudomonas putida: 23 reactions and 36 genes.
The model assigns no subsystems; reactions are grouped by the KEGG pathway of their KEGG reaction, so a group may be only a fragment of its pathway.

- Fumarate + H2O ⇌ L-Malate in the cytosol. Fumarase (EC 4.2.1.2), encoded by fumC-I [PP_0944] or fumC-II [PP_1755] or PP_0897.
- L-Malate + Nicotinamide adenine dinucleotide ⇌ H+ + Nicotinamide adenine dinucleotide - reduced + Oxaloacetate in the cytosol. Malate dehydrogenase (EC 1.1.1.37, 1.1.1.299), encoded by mdh [PP_0654].
- H+ + Oxaloacetate → CO2 + Pyruvate in the cytosol. Oxaloacetate decarboxylase (EC 4.1.1.3, 1.1.1.38, 1.1.1.40), encoded by eda [PP_1024].
- D-Lactate + Nicotinamide adenine dinucleotide ⇌ H+ + Nicotinamide adenine dinucleotide - reduced + Pyruvate in the cytosol. D-lactate dehydrogenase (EC 1.1.1.28), encoded by ldhA [PP_1649].
- ATP + Bicarbonate + Pyruvate → ADP + H+ + Oxaloacetate + Phosphate in the cytosol. Pyruvate carboxylase (EC 6.4.1.1), encoded by pycA [PP_5347] and pycB [PP_5346].
- ATP + Oxaloacetate → ADP + CO2 + Phosphoenolpyruvate in the cytosol. Phosphoenolpyruvate carboxykinase (EC 4.1.1.49), encoded by PP_0253.
- CO2 + H2O + Phosphoenolpyruvate → H+ + Oxaloacetate + Phosphate in the cytosol. Phosphoenolpyruvate carboxylase (EC 4.1.1.31), encoded by ppc [PP_1505].
- ADP + H+ + Phosphoenolpyruvate → ATP + Pyruvate in the cytosol. Pyruvate kinase (EC 2.7.1.40), encoded by pyk [PP_4301] or pykA [PP_1362].
- ATP + H2O + Pyruvate → AMP + 2 H+ + Phosphoenolpyruvate + Phosphate in the cytosol. Phosphoenolpyruvate synthase (EC 2.7.9.2), encoded by ppsA [PP_2082].
- L-Malate + Nicotinamide adenine dinucleotide phosphate → CO2 + Nicotinamide adenine dinucleotide phosphate - reduced + Pyruvate in the cytosol. Malic enzyme (NADP) (EC 1.1.1.40), encoded by maeB [PP_5085].
- Flavin adenine dinucleotide oxidized + L-Malate → Flavin adenine dinucleotide reduced + Oxaloacetate in the cytosol. (S)-Malate:(acceptor) oxidoreductase (EC 1.1.5.4), encoded by mqo-I [PP_0751] or mqo-II [PP_1251] or mqo-III [PP_2925].
- H2O + L-Lactaldehyde + Nicotinamide adenine dinucleotide → 2 H+ + L-Lactate + Nicotinamide adenine dinucleotide - reduced in the cytosol. Lactaldehyde dehydrogenase (EC 1.2.1.22), encoded by aldB-I [PP_0545] or PP_2694.
- Acetaldehyde + H2O + Nicotinamide adenine dinucleotide phosphate → Acetate + 2 H+ + Nicotinamide adenine dinucleotide phosphate - reduced in the cytosol. Aldehyde dehydrogenase (acetaldehyde, NADP) (EC 1.2.1.4, 1.2.1.-, 1.2.1.5), encoded by yqhD [PP_2492].
- Acetaldehyde + Coenzyme A + Nicotinamide adenine dinucleotide ⇌ Acetyl-CoA + H+ + Nicotinamide adenine dinucleotide - reduced in the cytosol. Acetaldehyde dehydrogenase (acetylating) (EC 1.2.1.10), encoded by pWW0_093.
- 3-Methyl-2-oxobutanoate + Acetyl-CoA + H2O → 3-Carboxy-3-hydroxy-4-methylpentanoate + Coenzyme A + H+ in the cytosol. 2-isopropylmalate synthase (EC 2.3.3.13), encoded by leuA [PP_1025].
- Acetyl-CoA + Glyoxylate + H2O → Coenzyme A + H+ + L-Malate in the cytosol. Malate synthase (EC 2.3.3.9), encoded by glcB [PP_0356].
- Acetyl-CoA + Phosphate ⇌ Acetyl phosphate + Coenzyme A in the cytosol. Phosphotransacetylase (EC 2.3.1.8), encoded by pta [PP_0774].
- 2 Acetyl-CoA ⇌ Acetoacetyl-CoA + Coenzyme A in the cytosol. Acetyl-CoA C-acetyltransferase (EC 2.3.1.9), encoded by fadA [PP_2051] or yqeF [PP_4636] or bktB [PP_3754].
- Acetoacetyl-CoA + Coenzyme A → 2 Acetyl-CoA in the cytosol. 3-ketoacyl-CoA thiolase (EC 2.3.1.9), encoded by pcaF-II [PP_2137] or PP_2215.
- Acetyl-CoA + ATP + Bicarbonate → ADP + H+ + Malonyl CoA + Phosphate in the cytosol. Acetyl-CoA carboxylase (EC 6.4.1.2), encoded by accA [PP_1607] and accB [PP_0559] and accC [PP_0558] and accD [PP_1996].
- Acetaldehyde + H2O + Nicotinamide adenine dinucleotide → Acetate + 2 H+ + Nicotinamide adenine dinucleotide - reduced in the cytosol. Aldehyde dehydrogenase (acetaldehyde, NAD) (EC 1.2.1.3, 1.2.1.5), encoded by PP_2589 or aldB-I [PP_0545] or PP_2694.
- H2O + (R)-S-Lactoylglutathione → Reduced glutathione + H+ + D-Lactate in the cytosol. Hydroxyacylglutathione hydrolase (EC 3.1.2.6), encoded by gloB [PP_4144].
- Reduced glutathione + Methylglyoxal → (R)-S-Lactoylglutathione in the cytosol. Lactoylglutathione lyase (EC 4.4.1.5), encoded by gloA [PP_3766].

Genes: fumC-I, fumC-II, PP_0897, gloB, leuA, pcaF-II, PP_2215, aldB-I, PP_2694, ldhA, gloA, glcB, mdh, maeB, eda, pycA, pycB, ppc, PP_0253, ppsA, pta, pyk, pykA, mqo-I, mqo-II, mqo-III, yqhD, fadA, yqeF, bktB, pWW0_093, accA, accB, accC, accD, PP_2589

Subsystem: Pyruvate metabolism